MNXR189371: NADPH:acceptor oxidoreductase

Reaction: AH2 (MNXM1102421) + NADP(+) (MNXM5) = A (MNXM35) + NADPH (MNXM738702)
Not balanced or not checked.
Compounds:
- AH2 (MNXM1102421; seedM:cpd11610)
- NADP(+) (MNXM5; chebi:58349), C21H25N7O17P3, charge -3, SMILES NC(=O)C1=CC=C[N+]([C@@H]2O[C@H](COP(=O)([O-])OP(=O)([O-])OC[C@H]3O[C@@H](N4C=NC5=C4N=CN=C5N)[C@H](OP(=O)([O-])[O-])[C@@H]3O)[C@@H](O)[C@H]2O)=C1
- A (MNXM35; chebi:13193), H4*, charge 0, SMILES [H][*]([H])([H])[H]
- NADPH (MNXM738702; chebi:57783), C21H26N7O17P3, charge -4, SMILES NC(=O)C1=CN([C@@H]2O[C@H](COP(=O)([O-])OP(=O)([O-])OC[C@H]3O[C@@H](N4C=NC5=C4N=CN=C5N)[C@H](OP(=O)([O-])[O-])[C@@H]3O)[C@@H](O)[C@H]2O)C=CC1
EC numbers: 1.6.99.1 (NADPH dehydrogenase)

The same reaction in each source database:
- ModelSEED rxn05797 (NADPH:acceptor oxidoreductase; R00282): NADPH + H+ + A = NADP + AH2
